Organism: Legionella pneumophila (strain Paris)

Member: D-alanine--D-alanine ligase, gene ddl (lpp2665), UniProt Q5X1S8, EC 6.3.2.4
  2 D-alanine + ATP = D-alanyl-D-alanine + ADP + phosphate + H(+) [RHEA:11224]
  Cofactors: Mg(2+), Mn(2+)
  Location: Cytoplasm
  Function: Cell wall formation.
  Evidence for the pathway: by sequence model
Member: Phospho-N-acetylmuramoyl-pentapeptide-transferase, gene mraY (lpp2670), UniProt Q5X1S3, EC 2.7.8.13
  UDP-N-acetyl-alpha-D-muramoyl-L-alanyl-gamma-D-glutamyl-meso-2,6-diaminopimeloyl-D-alanyl-D-alanine + di-trans,octa-cis-undecaprenyl phosphate = di-trans,octa-cis-undecaprenyl diphospho-N-acetyl-alpha-D-muramoyl-L-alanyl-D-glutamyl-meso-2,6-diaminopimeloyl-D-alanyl-D-alanine + UMP [RHEA:28386]
  Cofactors: Mg(2+)
  Location: Cell inner membrane; Multi-pass membrane protein
  Function: Catalyzes the initial step of the lipid cycle reactions in the biosynthesis of the cell wall peptidoglycan: transfers peptidoglycan precursor phospho-MurNAc-pentapeptide from UDP-MurNAc-pentapeptide onto the lipid carrier undecaprenyl phosphate, yielding undecaprenyl-pyrophosphoryl-MurNAc-pentapeptide, known as lipid I.
  Evidence for the pathway: by sequence model
Member: UDP-N-acetylglucosamine 1-carboxyvinyltransferase, gene murA (lpp0909), UniProt Q5X6Q6, EC 2.5.1.7
  phosphoenolpyruvate + UDP-N-acetyl-alpha-D-glucosamine = UDP-N-acetyl-3-O-(1-carboxyvinyl)-alpha-D-glucosamine + phosphate [RHEA:18681]
  Location: Cytoplasm
  Evidence for the pathway: by sequence model
Member: UDP-N-acetylenolpyruvoylglucosamine reductase, gene murB (lpp2666), UniProt Q5X1S7, EC 1.3.1.98
  UDP-N-acetyl-alpha-D-muramate + NADP(+) = UDP-N-acetyl-3-O-(1-carboxyvinyl)-alpha-D-glucosamine + NADPH + H(+) [RHEA:12248]
  Cofactors: FAD
  Location: Cytoplasm
  Evidence for the pathway: by sequence model
Member: UDP-N-acetylmuramate--L-alanine ligase, gene murC (lpp2667), UniProt Q5X1S6, EC 6.3.2.8
  UDP-N-acetyl-alpha-D-muramate + L-alanine + ATP = UDP-N-acetyl-alpha-D-muramoyl-L-alanine + ADP + phosphate + H(+) [RHEA:23372]
  Location: Cytoplasm
  Function: Cell wall formation.
  Evidence for the pathway: by sequence model
Member: UDP-N-acetylmuramoylalanine--D-glutamate ligase, gene murD (lpp2669), UniProt Q5X1S4, EC 6.3.2.9
  UDP-N-acetyl-alpha-D-muramoyl-L-alanine + D-glutamate + ATP = UDP-N-acetyl-alpha-D-muramoyl-L-alanyl-D-glutamate + ADP + phosphate + H(+) [RHEA:16429]
  Location: Cytoplasm
  Evidence for the pathway: by sequence model
Member: UDP-N-acetylglucosamine--N-acetylmuramyl-(pentapeptide) pyrophosphoryl-undecaprenol N-acetylglucosamine transferase, gene murG (lpp0870), UniProt Q5X6U5, EC 2.4.1.227
  di-trans,octa-cis-undecaprenyl diphospho-N-acetyl-alpha-D-muramoyl-L-alanyl-D-glutamyl-meso-2,6-diaminopimeloyl-D-alanyl-D-alanine + UDP-N-acetyl-alpha-D-glucosamine = di-trans,octa-cis-undecaprenyl diphospho-[N-acetyl-alpha-D-glucosaminyl-(1->4)]-N-acetyl-alpha-D-muramoyl-L-alanyl-D-glutamyl-meso-2,6-diaminopimeloyl-D-alanyl-D-alanine + UDP + H(+) [RHEA:31227]
  Location: Cell inner membrane; Peripheral membrane protein; Cytoplasmic side
  Function: Cell wall formation. Catalyzes the transfer of a GlcNAc subunit on undecaprenyl-pyrophosphoryl-MurNAc-pentapeptide (lipid intermediate I) to form undecaprenyl-pyrophosphoryl-MurNAc-(pentapeptide)GlcNAc (lipid intermediate II).
  Evidence for the pathway: by sequence model

Pathway: peptidoglycan biosynthesis (cell wall biogenesis) in Legionella pneumophila (strain Paris).
